# C1b-C2a:O2b-*:C2b-C2b; C2c-C1d:*-O2b:C1a+C1b+C2b-C1a+C1b+C2b; O2b-O2b:C1b+*-*+C1d:P1b-P1b
KEGG reaction class RC00692 (atom-type changes at the reaction centre, the different atoms and the matched atoms)

[Substrate-product pairs]
* trans,trans-Farnesyl diphosphate / Nerolidyl diphosphate

[Reactions]
* trans,trans-Farnesyl diphosphate <=> Nerolidyl diphosphate (R02310)
